Data on one enzyme class from the literature (BRENDA) (part 17 of 28)
Source tissue in Rattus norvegicus: heart (very low expression level of WNK1) [Vitari 2005]; liver (very low expression level of WNK1) [Vitari 2005]; pancreas (low expression level of WNK1) [Vitari 2005]; spleen (very low expression level of WNK1) [Vitari 2005]; testis (WNK4, high expression level of WNK1) [Vitari 2005]; brain (isozyme PKNalpha) [Mukai 2003]; fibroblast (IR fibroblasts) [Mukai 2003]; liver (isozyme PRK2/PKNgamma/PAK-2) [Mukai 2003]; ubiquitous expression of isozyme PKNalpha, isozymes show different tissue distribution [Mukai 2003]; spleen [Mukai 2003]; thymus [Mukai 2003]; hippocampus [Liu 2004, Schael 2013b]; osteoblast [Zhao 2005]; UMR-106 cell (primary osteoblast cells) [Zhao 2005]; brain (expression of CK1epsilon-1, CK1epsilon-2, CK1epsilon-3) [Takano 2004]; cerebellum (expression of CK1epsilon-2, CK1epsilon-1) [Takano 2004]; cerebral cortex (expression of CK1epsilon-3) [Takano 2004]; hippocampus (expression of CK1epsilon-3, gyrus of the hippocampus) [Takano 2004]; kidney (expression of CK1epsilon-3) [Takano 2004]; liver (expression of CK1epsilon-1, CK1epsilon-3) [Takano 2004]; lung (expression of CK1epsilon-1, CK1epsilon-2) [Takano 2004]; medulla oblongata (CKIepsilon-3, nucleus of the trapezoid body) [Takano 2004]; splicing form CK1epsilon-1 shows tissue-specific expression pattern, overview [Takano 2004]; splicing form CKIepsilon-2 shows tissue-specific expression pattern, overview [Takano 2004]; splicing form CKIepsilon-3 shows tissue-specific expression pattern, overview [Takano 2004]; stomach (expression of CK1epsilon-3) [Takano 2004]; cerebellum [Yano 2003]; pancreatic beta cell (akt expression is increased in dexamethasone-induced beta cell proliferation) [Rafacho 2008]; cardiac myocyte [Mao 2008]; eye [Kanan 2010]; retina [Kanan 2010]; adipocyte [Sahu 2013]; hepatocyte (primary) [Sahu 2013]; hypothalamus [Sahu 2013]; hepatocyte [Dong 2016]; neuron (primary hippocampal neurons) [Schael 2013b]
Post-translational modification in Rattus norvegicus: phosphoprotein [Zhai 1995]; phosphoprotein (autophosphorylation) [Johnston 2000, Maucuer 1997]; phosphoprotein (autophosphorylation of WKN1 and WKN4) [Wang 2004]; phosphoprotein (phosphorylation is required for full activation) [Mukai 2003]; phosphoprotein (RSK1 is autophosphorylated at Ser363 and Ser380) [Cavet 2003]; phosphoprotein (phosphorylation at Ser9 by PKGI and PKGII inhibits the glycogen synthase kinase 3 inducing dephosphorylation of C/EBPbeta important in regulation of gene expression during cell proliferation, differentiation, and apoptosis) [Zhao 2005]; phosphoprotein (WNK1 performs autophosphorylation at S382 for activation) [Min 2004]; phosphoprotein (increased phosphorylation is observed in dexamethasone-induced beta cell proliferation) [Rafacho 2008]; phosphoprotein (Akt is activated by phosphorylation at Ser473, inhibition of basal level of Akt phosphorylation in phosphoinositide 3-kinase inhibitor-treated ex vivo cultures. PHLPP selectively dephosphorylates Akt2 and Akt3 and PHLPPL selectively dephosphorylates Akt1 and Akt3) [Kanan 2010]
Variants in Rattus norvegicus: S442X (mutation of putative phosphorylation sites at Thr256 and Ser422 inhibited SGK activation) [Park 1999]; T256X (mutation of putative phosphorylation sites at Thr256 and Ser422 inhibited SGK activation) [Park 1999]; S154A (site-directed mutagenesis, mutation modulates the enzyme activity) [Cavet 2003]; E268Q (site-directed mutagenesis, residue is probably important in enzyme stabilization since the mutant enzyme cannot be expressed recombinantly) [Min 2004]; S382A (site-directed mutagenesis, mutant remains in the low activity form) [Min 2004]; V318E/A448K (site-directed mutagenesis, the mutant shows 50-60% reduced activity compared to the wild-type WNK1) [Min 2004]; transfection of the dominant negative mutant of CK2, CK2alphaA156, to the CA1 area, but not to the DG area, decreases CK2 activity but enhances spatial memory formation, it increases SGK1 phosphorylation at Ser422, decreased Akt phosphorylation at Ser473, and increases cAMP response element-binding protein phosphorylation at Ser133, transfection significantly decreases CK2 activity in CA1 area by about 38%, compared to the control group, and downregulates CK2 signaling in CA1 neurons, while SGK1 phosphorylation at Ser422 is increased, overview [Chao 2007]; Akt signaling is impaired by Pak1 gene silencing or targeted deletion [Mao 2008]; Pak1 overexpression in neonatal rat ventricular cardiomyocytes is able to reduce cardiotoxicity of doxorubicin (DOX), an anticancer drug that can kill neonatal rat ventricular cardiomyocytes [Mao 2008]
Subunits in Rattus norvegicus: x * 56160 [Kozma 1990]; x * 59109 [Harmann 1990]; x * 49000 [Webster 1993]; x * 49121, calculation from nucleotide sequence [Graves 1993]; isozyme structure analysis, PKN kinase contains a catalytic domain homologous to that of protein kinase C, as well as a unique regulatory region containing antiparallel coiled-coil domain, the ACC domain, and an autoinhibitory C2 domain binding activators [Mukai 2003]; kinase domain structure of WNK1 [Min 2004]
Molecular weight in Rattus norvegicus: 56160 Da (x * 56160) [Kozma 1990]; 59109 Da (x * 59109) [Harmann 1990]; 49000 Da (x * 49000) [Webster 1993]; 49121 Da (x * 49121, calculation from nucleotide sequence) [Graves 1993]; 43000 Da [Zhai 1995]; 45500 Da [Zhai 1995]; 49700 Da [Zhai 1995]
pH optimum in Rattus norvegicus: 7 (catalytic unit of cAMP-dependent protein kinase) [Inoue 1973]; 8 (cAMP-independent protamine kinase) [Inoue 1973]; 8 (assay at) [Wang 2004]; 7.5 (assay at) [Bain 2003, Vitari 2005, Cavet 2003, Schael 2013b]; 7.4 (assay at) [Liu 2004]; 7.2 (assay at) [Coito 2004]; 7.6 (assay at) [Min 2004]
Temperature optimum in Rattus norvegicus: 37 °C (assay at) [Langan 1969]; 30 °C (assay at) [Wang 2004, Vitari 2005, Cavet 2003, Liu 2004, Coito 2004, Schael 2013b]; 21 °C (assay at room temperature) [Bain 2003]
pI in Rattus norvegicus: 5.8 [Inoue 1973]
Crystal structure in Rattus norvegicus: truncation mutant of CKI delta lacking the C-terminal autoinhibitory region [Longenecker 1996]; purified recombinant low activity WNK1 mutant S382A, wild-type and selenomethionine-labeled, hanging drop vapour diffusion method, 16°C, mixing of 0.002 ml of protein solution and of well solution, the latter containing 24% PEG monomethyl ester 2000, 0.3 M NaCl, 0.1 M HEPES, pH 7.0-8.0, 3 days, stabilization with 15% glycerol, X-ray diffraction structure determination and analysis at 1.8 A resolution [Min 2004]
Cloning in Rattus norvegicus: isolation of cDNA [Nunoue 1995]; DNA sequences encoding the rat Rsk-1 S6 kinase modified by insertion of a peptide epitope at the polypeptide aminoterminus, expressed in COS cells [Grove 1993]; expressed in both eukaryotic and prokaryotic systems [Zhang 1996a]; expression in Escherichia coli [Graves 1993]; truncation mutant of CKI delta lacking the C-terminal autoinhibitory region is expressed in Escherichia coli [Longenecker 1996]; expressed as active enzyme in Escherichia coli [Zhai 1995]; alpha and beta subunit [Ahmed 1993]; expression of GST-fusion WNK4 and WNK1 kinases in Escherichia coli strain BL21(DE3), expression of WNK4 and WNK1 kinases, and of the autoinhibitory domain of WNK4, residues 444-518 and 444-563, as well as the N-terminal domain 1-443 in HEK-293T cells [Wang 2004]; expression of WNK1 and truncated WNK4 comprising residues 1-593 in HEK-293 cells, co-expression of truncated WNK1 comprising residues 1-661 with claudin-4, oxidative stress response kinase 1 OSR1, STE/SPS1-related proline/alanine-rich kinase SPAK, and the Na+-K+-2Cl- co-transporter-1-(1-260) construct NKCC1-(1-260) in Escherichia coli strain BL21 as GST-fusion proteins [Vitari 2005]; gene mapping, DNA sequence determination and analysis of multiple isozymes [Mukai 2003]; in vitro transcription and translation of RSK1, expression of RSK1 in PS127A cells or in HEK-293 cells, coexpression and colocalization in cytoplasm of FLAG-tagged RSK1 and 14-3-3beta in COS-7 cells [Cavet 2003]; DNA sequence determination and analysis of splicing form CK1epsilon-1, gene CK1epsilon is located on chromosome 7q34, transient expression of CK1epsilon-1 in COS-7 cells [Takano 2004]; DNA sequence determination and analysis of splicing form CKIepsilon-3, gene Ck1epsilon is located on chromosome 7q34, transient expression of CKIepsilon-3 in COS-7 cells, expression of GST-fusion CKIepsilon-3 in Escherichia coli [Takano 2004]; cloning, DNA and amino acid sequence determination, and analysis of SAST and splicing variant SAST124, expression of His-tagged SAST124 in mice, expression of SAST124 in HEK-293 cells [Yano 2003]; expression of His-tagged low activity WNK1 kinase domain mutant S382A, comprising residues 194-483, in Escherichia coli [Min 2004]; expressed in Escherichia coli as a GST-fusion protein [Mao 2008]; PH domain of Akt-1 isoform [Kanan 2010]
Purification in Rattus norvegicus: truncation mutant of CKI delta lacking the C-terminal autoinhibitory region [Longenecker 1996]; recombinant enzyme, partial [Zhai 1995]; partial [Baggio 1970]; recombinant GST-fusion WNK4 and WNK1 kinases from Escherichia coli strain BL21(DE3) by glutathione affinity chromatography [Wang 2004]; WNK1 partially from testis, recombinant GST-fusion truncated WNK1 comprising residues 1-661 with claudin-4, wild-type and mutant oxidative stress response kinase 1 OSR1, STE/SPS1-related proline/alanine-rich kinase SPAK, and Na+-K+-2Cl- co-transporter-1-(1-260) construct NKCC1-(1-260) from Escherichia coli by glutathione affinity chromatography [Vitari 2005]; PKN from testis to homogeneity by immuno affinity [Mukai 2003]; recombinant His-tagged low activity WNK1 kinase domain mutant S382A, comprising residues 194-483, wild-type and selenomethionine-labeled, from Escherichia coli by chelating affinity and ion exchange chromatography, and gel filtration [Min 2004]
Application in Rattus norvegicus: medicine (GSK-3 is a target for the therapeutic treatment of Alzheimer's disease and other tauopathies) [Liu 2004]; medicine (increased pancreatic islet mass induced by dexamethasone is accompanied by activation of the insulin receptor substrate-2/serine-threonine kinase pathway and augmented cyclin D2 protein levels in insulin-resistant rats) [Rafacho 2008]

Enzyme: EC 2.7.11.1: non-specific serine/threonine protein kinase.
Names used in Rattus norvegicus: LIM domain kinase 1 [Nunoue 1995]; 3-phosphoinositide dependent protein kinase-1 [Stephens 1998]; p70 S6 kinase [Burnett 1998]; p70(S6k) [Burnett 1998]; ribosomal protein S6 kinase [Burnett 1998, Kozma 1990, Harmann 1990, Banerjee 1990]; RAC-alpha serine/threonine kinase [Konishi 1994]; RAC-beta serine/threonine protein kinase [Konishi 1994]; serine/threonine-protein kinase Sgk [Park 1999, Richards 1995, Imaizumi 1994, Webster 1993]; SGK [Park 1999]; RAC-gamma serine/threonine protein kinase [Konishi 1995]; RAC-PKgamma [Konishi 1995]; ribosomal protein S6 kinase alpha 1 [Grove 1993]; Rsk-1 S6 kinase [Grove 1993]; serine/threonine-protein kinase DCAMKL1 [Hevroni 1998]; 5'-AMP-activated protein kinase, catalytic alpha-1 chain [Stapleton 1996, Stapleton 1994]; 5'-AMP-activated protein kinase, catalytic alpha-2 chain [Gao 1995, Carling 1994]; AMPK [Carling 1994]; peripheral plasma membrane protein CASK [Hata 1996]; casein kinase I, alpha isoform [Zhang 1996a]; casein kinase I, delta isoform [Graves 1993, Longenecker 1996]; casein kinase I, gamma 1 isoform [Zhai 1995]; casein kinase I, gamma 2 isoform [Zhai 1995]; casein kinase I, gamma 3 isoform [Zhai 1995]; CK1 gamma 1 [Zhai 1995]; CK1 gamma 2 [Zhai 1995]; CK1 gamma 3 [Zhai 1995]; casein kinase II [Ahmed 1993, Meisner 1989]; CK-2 [Ahmed 1993]; SPAK [Johnston 2000]; STE20/SPS1-related proline-alanine rich protein kinase [Johnston 2000, Miao 2000, Ushiro 1998]; STE20/SPS1-related, proline alanine-rich kinase [Johnston 2000]; PASK [Ushiro 1998]; serine/threonine-protein kinase PAK 1 [Manser 1995, Manser 1994]; serine/threonine-protein kinase PAK 3 [Manser 1995]; serine/threonine-protein kinase Kist [Maucuer 1997, Alam 1996]; serine/threonine protein kinase 16 [Ohta 2000]; WNK1 kinase [Wang 2004]; WNK4 kinase [Wang 2004]; casein kinase 1 delta [Bain 2003]; CK1 [Bain 2003, Coito 2004]; CK1delta [Bain 2003]; CK2 [Bain 2003]; MAPK-activated protein kinase 1a [Bain 2003]; MAPKAP-K1a [Bain 2003]; WNK1 [Vitari 2005, Min 2004]; WNK4 [Vitari 2005]; PKN belongs to the AGC subfamily of protein kinases [Mukai 2003]; PKN [Mukai 2003]; 14-3-3 [Cavet 2003]; p90 ribosomal S6 kinase [Cavet 2003]; RSK [Cavet 2003]; RSK1 [Cavet 2003]; glycogen synthase kinase-3 [Liu 2004, Zhao 2005, Dong 2016]; GSK-3 [Liu 2004, Dong 2016]; see also EC 2.7.11.26 and EC 2.7.11.11 [Liu 2004]; GSK-3beta [Zhao 2005, Dong 2016]; casein kinase 1 [Coito 2004]; casein kinase 1epsilon-1 [Takano 2004]; casein kinase 1epsilon-2 [Takano 2004]
Names used in Rattus norvegicus: casein kinase 1epsilon-3 [Takano 2004]; CK1epsilon-1 [Takano 2004]; CKIepsilon-2 [Takano 2004]; CKIepsilon-3 [Takano 2004]; SAST [Yano 2003]; syntrophin-associated serine/threonine kinase [Yano 2003]; protein kinase CK2 [Chao 2007]; p-AKT [Rafacho 2008]; serine-threonine kinase AKT [Rafacho 2008]; P21-activated kinase-1 [Mao 2008]; Pak1 [Mao 2008]; PDK2 [Mao 2008]; phosphoinositide-dependent protein kinase-2 [Mao 2008]; AKT [Kanan 2010]; AKT1 [Kanan 2010]; AKT2 [Kanan 2010]; Akt3 [Kanan 2010]; serine/threonine protein kinase B [Kanan 2010]; phosphatidylinositol 3-kinase [Sahu 2013]; PI3K [Sahu 2013]; casein kinase 2 [Schael 2013b]

References:
[Nunoue 1995] Nunoue, K.; Ohashi, K.; Okano, I.; Mizuno, K. LIMK-1 and LIMK-2, two members of a LIM motif-containing protein kinase family (1995), Oncogene, 11, 701-710.
[Stephens 1998] Stephens, L.; Anderson, K.; Stokoe, D.; Erdjument-Bromage, H.; Painter, G.F.; et al. Protein kinase B kinases that mediate phosphatidylinositol 3,4,5-trisphosphate-dependent activation of protein kinase B (1998), Science, 279, 710-714.
[Burnett 1998] Burnett, P.E.; Blackshaw, S.; Lai, M.M.; Qureshi, I.A.; Burnett, A.F.; Sabatini, D.M.; Snyder, S.H. Neurabin is a synaptic protein linking p70 S6 kinase and the neuronal cytoskeleton (1998), Proc. Natl. Acad. Sci. USA, 95, 8351-8356.
[Kozma 1990] Kozma, S.C.; Ferrari, S.; Bassand, P.; Siegmann, M.; Totty, N.; Thomas, G. Cloning of the mitogen-activated S6 kinase from rat liver reveals an enzyme of the second messenger subfamily (1990), Proc. Natl. Acad. Sci. USA, 87, 7365-7369.
[Harmann 1990] Harmann, B.; Kilimann, M.W. cDNA encoding a 59 kDa homolog of ribosomal protein S6 kinase from rabbit liver (1990), FEBS Lett., 273, 248-252.
[Banerjee 1990] Banerjee, P.; Ahmad, M.F.; Grove, J.R.; Kozlosky, C.; Price, D.J.; Avruch, J. Molecular structure of a major insulin/mitogen-activated 70-kDa S6 protein kinase (1990), Proc. Natl. Acad. Sci. USA, 87, 8550-8554.
[Konishi 1994] Konishi, H.; Shinomura, T.; Kuroda, S.; Ono, Y.; Kikkawa, U. Molecular cloning of rat RAC protein kinase alpha and beta and their association with protein kinase C zeta (1994), Biochem. Biophys. Res. Commun., 205, 817-825.
[Park 1999] Park, J.; Leong, M.L.; Buse, P.; Maiyar, A.C.; Firestone, G.L.; Hemmings, B.A. Serum and glucocorticoid-inducible kinase (SGK) is a target of the PI 3-kinase-stimulated signaling pathway (1999), EMBO J., 18, 3024-3033.
[Richards 1995] Richards, J.S.; Fitzpatrick, S.L.; Clemens, J.W.; Morris, J.K.; Alliston, T.; Sirois, J. Ovarian cell differentiation: a cascade of multiple hormones, cellular signals, and regulated genes (1995), Recent Prog. Horm. Res., 50, 223-254.
[Imaizumi 1994] Imaizumi, K.; Tsuda, M.; Wanaka, A.; Tohyama, M.; Takagi, T. Differential expression of sgk mRNA, a member of the Ser/Thr protein kinase gene family, in rat brain after CNS injury (1994), Brain Res. Mol. Brain Res., 26, 189-196.
[Webster 1993] Webster, M.K.; Goya, L.; Ge, Y.; Maiyar, A.C.; Firestone, G.L. Characterization of sgk, a novel member of the serine/threonine protein kinase gene family which is transcriptionally induced by glucocorticoids and serum (1993), Mol. Cell. Biol., 13, 2031-2040.
[Konishi 1995] Konishi, H.; Kuroda, S.; Tanaka, M.; Matsuzaki, H.; Ono, Y.; Kameyama, K.; Haga, T.; Kikkawa, U. Molecular cloning and characterization of a new member of the RAC protein kinase family: association of the pleckstrin homology domain of three types of RAC protein kinase with protein kinase C subspecies and beta gamma subunits of G proteins (1995), Biochem. Biophys. Res. Commun., 216, 526-534.
[Grove 1993] Grove, J.R.; Price, D.J.; Banerjee, P.; Balasubramanyam, A.; Ahmad, M.F.; Avruch, J. Regulation of an epitope-tagged recombinant Rsk-1 S6 kinase by phorbol ester and erk/MAP kinase (1993), Biochemistry, 32, 7727-7738.
[Hevroni 1998] Hevroni, D.; Rattner, A.; Bundman, M.; et al. Hippocampal plasticity involves extensive gene induction and multiple cellular mechanisms (1998), J. Mol. Neurosci., 10, 75-98.
[Stapleton 1996] Stapleton, D.; Mitchelhill, K.I.; Gao, G.; Widmer, J.; Michell, B.J.; Teh, T.; House, C.M.; Fernandez, C.S.; Cox, T.; Witters, L.A.; Kemp, B.E. Mammalian AMP-activated protein kinase subfamily (1996), J. Biol. Chem., 271, 611-614.
[Stapleton 1994] Stapleton, D.; Gao, G.; Michell, B.J.; Widmer, J.; Mitchelhill, K.; Teh, T.; House, C.M.; Witters, L.A.; Kemp, B.E. Mammalian 5'-AMP-activated protein kinase non-catalytic subunits are homologs of proteins that interact with yeast Snf1 protein kinase (1994), J. Biol. Chem., 269, 29343-29346.
[Gao 1995] Gao, G.; Widmer, J.; Stapleton, D.; Teh, T.; Cox, T.; Kemp, B.E.; Witters, L.A. Catalytic subunits of the porcine and rat 5'-AMP-activated protein kinase are members of the SNF1 protein kinase family (1995), Biochim. Biophys. Acta, 1266, 73-82.
[Carling 1994] Carling, D.; Aguan, K.; Woods, A.; Verhoeven, A.J.; Beri, R.K.; Brennan, C.H.; Sidebottom, C.; Davison, M.D.; Scott, J. Mammalian AMP-activated protein kinase is homologous to yeast and plant protein kinases involved in the regulation of carbon metabolism (1994), J. Biol. Chem., 269, 11442-11448.
[Hata 1996] Hata, Y.; Butz, S.; Sudhof, T.C. CASK: a novel dlg/PSD95 homolog with an N-terminal calmodulin-dependent protein kinase domain identified by interaction with neurexins (1996), J. Neurosci., 16, 2488-2494.
[Zhang 1996a] Zhang, J.; Gross, S.D.; Schroeder, M.D.; Anderson, R.A. Casein kinase I alpha and alpha L: alternative splicing-generated kinases exhibit different catalytic properties (1996), Biochemistry, 35, 16319-16327.
[Graves 1993] Graves, P.R.; Haas, D.W.; Hagedorn, C.H.; DePaoli-Roach, A.A.; Roach, P.J. Molecular cloning, expression, and characterization of a 49-kilodalton casein kinase I isoform from rat testis (1993), J. Biol. Chem., 268, 6394-6401.
[Longenecker 1996] Longenecker, K.L.; Roach, P.J.; Hurley, T.D. Three-dimensional structure of mammalian casein kinase I: molecular basis for phosphate recognition (1996), J. Mol. Biol., 257, 618-631.
[Zhai 1995] Zhai, L.; Graves, P.R.; Robinson, L.C.; Italiano, M.; Culbertson, M.R.; Rowles, J.; Cobb, M.H.; DePaoli-Roach, A.A.; Roach, P.J. Casein kinase I gamma subfamily. Molecular cloning, expression, and characterization of three mammalian isoforms and complementation of defects in the Saccharomyces cerevisiae YCK genes (1995), J. Biol. Chem., 270, 12717-12724.
[Ahmed 1993] Ahmed, K.; Davis, A.; Hanten, J.; Lambert, D.; McIvor, R.S.; Goueli, S.A. Cloning of cDNAs encoding the alpha and beta subunits of rat casein kinase 2 (CK-2): investigation of molecular regulation of CK-2 by androgens in rat ventral prostate (1993), Cell. Mol. Biol. Res., 39, 451-462.
[Meisner 1989] Meisner, H.; Heller-Harrison, R.; Buxton, J.; Czech, M.P. Molecular cloning of the human casein kinase II alpha subunit (1989), Biochemistry, 28, 4072-4076.
[Johnston 2000] Johnston, A.M.; Naselli, G.; Gonez, L.J.; Martin, R.M.; Harrison, L.C.; DeAizpurua, H.J. SPAK, a STE20/SPS1-related kinase that activates the p38 pathway (2000), Oncogene, 19, 4290-4297.
[Miao 2000] Miao, N.; Fung, B.; Sanchez, R.; Lydon, J.; Barker, D.; Pang, K. Isolation and expression of PASK, a serine/threonine kinase, during rat embryonic development, with special emphasis on the pancreas (2000), J. Histochem. Cytochem., 48, 1391-1400.
[Ushiro 1998] Ushiro, H.; Tsutsumi, T.; Suzuki, K.; Kayahara, T.; Nakano, K. Molecular cloning and characterization of a novel Ste20-related protein kinase enriched in neurons and transporting epithelia (1998), Arch. Biochem. Biophys., 355, 233-240.
[Manser 1995] Manser, E.; Chong, C.; Zhao, Z.S.; Leung, T.; Michael, G.; Hall, C.; Lim, L. Molecular cloning of a new member of the p21-Cdc42/Rac-activated kinase (PAK) family (1995), J. Biol. Chem., 270, 25070-25078.
[Manser 1994] Manser, E.; Leung, T.; Salihuddin, H.; Zhao, Z.S.; Lim, L. A brain serine/threonine protein kinase activated by Cdc42 and Rac1 (1994), Nature, 367, 40-46.
[Maucuer 1997] Maucuer, A.; Ozon, S.; Manceau, V.; Gavet, O.; Lawler, S.; Curmi, P.; Sobel, A. KIS is a protein kinase with an RNA recognition motif (1997), J. Biol. Chem., 272, 23151-23156.
[Alam 1996] Alam, M.R.; Caldwell, B.D.; Johnson, R.C.; Darlington, D.N.; Mains, R.E.; Eipper, B.A. Novel proteins that interact with the COOH-terminal cytosolic routing determinants of an integral membrane peptide-processing enzyme (1996), J. Biol. Chem., 271, 28636-28640.
[Ohta 2000] Ohta, S.; Takeuchi, M.; Deguchi, M.; Tsuji, T.; Gahara, Y.; Nagata, K. A novel transcriptional factor with Ser/Thr kinase activity involved in the transforming growth factor (TGF)-beta signalling pathway (2000), Biochem. J., 350, 395-404.
[Inoue 1973] Inoue, Y.; Yamamura, H.; Nishizuka, Y. Protamine kinase independent of adenosine 3,5-monophosphate from rat brain cytosol (1973), Biochem. Biophys. Res. Commun., 50, 228-236.
[Langan 1969] Langan, T.A. Action of adenosine 3,5-monophosphate-dependent histone kinase in vivo (1969), J. Biol. Chem., 244, 5763-5765.
[Baggio 1970] Baggio, B.; Pinna, L.A.; Moret, V.; Siliprandi, N. A simple procedure for the purification of rat liver phosvitin kinase (1970), Biochim. Biophys. Acta, 207, 515-517.
[Wang 2004] Wang, Z.; Yang, C.L.; Ellison, D.H. Comparison of WNK4 and WNK1 kinase and inhibiting activities (2004), Biochem. Biophys. Res. Commun., 317, 939-944.
[Bain 2003] Bain, J.; McLauchlan, H.; Elliott, M.; Cohen, P. The specificities of protein kinase inhibitors: an update (2003), Biochem. J., 371, 199-204.
[Vitari 2005] Vitari, A.C.; Deak, M.; Morrice, N.A.; Alessi, D.R. The WNK1 and WNK4 protein kinases that are mutated in Gordon's hypertension syndrome phosphorylate and activate SPAK and OSR1 protein kinases (2005), Biochem. J., 391, 17-24.
[Mukai 2003] Mukai, H. The structure and function of PKN, a protein kinase having a catalytic domain homologous to that of PKC (2003), J. Biochem., 133, 17-27.
[Cavet 2003] Cavet, M.E.; Lehoux, S.; Berk, B.C. 14-3-3beta is a p90 ribosomal S6 kinase (RSK) isoform 1-binding protein that negatively regulates RSK kinase activity (2003), J. Biol. Chem., 278, 18376-18383.
[Liu 2004] Liu, S.J.; Zhang, J.Y.; Li, H.L.; Fang, Z.Y.; Wang, Q.; Deng, H.M.; Gong, C.X.; Grundke-Iqbal, I.; Iqbal, K.; Wang, J.Z. Tau becomes a more favorable substrate for GSK-3 when it is prephosphorylated by PKA in rat brain (2004), J. Biol. Chem., 279, 50078-50088.
[Zhao 2005] Zhao, X.; Zhuang, S.; Chen, Y.; Boss, G.R.; Pilz, R.B. Cyclic GMP-dependent protein kinase regulates CCAAT enhancer-binding protein beta functions through inhibition of glycogen synthase kinase-3 (2005), J. Biol. Chem., 280, 32683-32692.
[Coito 2004] Coito, C.; Diamond, D.L.; Neddermann, P.; Korth, M.J.; Katze, M.G. High-throughput screening of the yeast kinome: identification of human serine/threonine protein kinases that phosphorylate the hepatitis C virus NS5A protein (2004), J. Virol., 78, 3502-3513.
[Takano 2004] Takano, A.; Hoe, H.S.; Isojima, Y.; Nagai, K. Analysis of the expression, localization and activity of rat casein kinase 1epsilon-3 (2004), NeuroReport, 15, 1461-1464.
[Yano 2003] Yano, R.; Yap, C.C.; Yamazaki, Y.; Muto, Y.; Kishida, H.; Okada, D.; Hashikawa, T. Sast124, a novel splice variant of syntrophin-associated serine/threonine kinase (SAST), is specifically localized in the restricted brain regions (2003), Neuroscience, 117, 373-381.
[Min 2004] Min, X.; Lee, B.H.; Cobb, M.H.; Goldsmith, E.J. Crystal structure of the kinase domain of WNK1, a kinase that causes a hereditary form of hypertension (2004), Structure, 12, 1303-1311.
[Chao 2007] Chao, C.C.; Ma, Y.L.; Lee, E.H. Protein kinase CK2 impairs spatial memory formation through differential cross talk with PI-3 kinase signaling: activation of Akt and inactivation of SGK1 (2007), J. Neurosci., 27, 6243-6248.
[Rafacho 2008] Rafacho, A.; Ribeiro, D.L.; Boschero, A.C.; Taboga, S.R.; Bosqueiro, J.R. Increased pancreatic islet mass is accompanied by activation of the insulin receptor substrate-2/serine-threonine kinase pathway and augmented cyclin D2 protein levels in insulin-resistant rats (2008), Int. J. Exp. Pathol., 89, 264-275.
[Mao 2008] Mao, K.; Kobayashi, S.; Jaffer, Z.M.; Huang, Y.; Volden, P.; Chernoff, J.; Liang, Q. Regulation of Akt/PKB activity by P21-activated kinase in cardiomyocytes (2008), J. Mol. Cell. Cardiol., 44, 429-434.
[Kanan 2010] Kanan, Y.; Matsumoto, H.; Song, H.; Sokolov, M.; Anderson, R.; Rajala, R. Serine/threonine kinase Akt activation regulates the activity of retinal serine/threonine phosphatases, PHLPP and PHLPPL (2010), J. Neurochem., 113, 477-488.
[Sahu 2013] Sahu, A.; Koshinaka, K.; Sahu, M. Phosphatidylinositol 3-kinase is an upstream regulator of the phosphodiesterase 3B pathway of leptin signalling that may not involve activation of Akt in the rat hypothalamus (2013), J. Neuroendocrinol., 25, 168-179.
[Dong 2016] Dong, Q.; Giorgianni, F.; Beranova-Giorgianni, S.; Deng, X.; OMeally, R.; Bridges, D.; Park, E.; Cole, R.; Elam, M.; Raghow, R. Glycogen synthase kinase-3-mediated phosphorylation of serine 73 targets sterol response element binding protein-1c (SREBP-1c) for proteasomal degradation (2016), Biosci. Rep., 36, e00284 .
[Schael 2013b] Schael, S.; Nuechel, J.; Mueller, S.; Petermann, P.; Kormann, J.; Perez-Otano, I.; Martinez, S.; Paulsson, M.; Plomann, M. Casein kinase 2 phosphorylation of protein kinase C and casein kinase 2 substrate in neurons (PACSIN) 1 protein regulates neuronal spine formation (2013), J. Biol. Chem., 288, 9303-9312 .